Lecithins
Rattus norvegicus, Comparative Toxicogenomics Database, MeSH D054709

Interactions in context:
- [Taurocholic Acid co-treated with Triolein co-treated with Lecithins] results in increased expression of APOA4 protein (PMID 6631239)
- [Taurocholic Acid co-treated with Triolein co-treated with Lecithins] results in decreased expression of APOE protein (PMID 6631239)

Effects on cell and tissue processes:
- [Taurocholic Acid co-treated with Triolein co-treated with Lecithins] results in increased very-low-density lipoprotein particle assembly, in Lymph (PMID 6631239)
